Type: synthetic organic

Targets:
- Estrogen receptor-β [ESR2] (agonist; pEC50 8.3; human; PMID 19128016)
- Estrogen receptor-β [ESR2] (agonist, selective; pKi 8.1; human; PMID 19128016)

Ligand: FERb 033